Organism: Clostridium botulinum (strain Alaska E43 / Type E3)

Sub-pathway: D-glyceraldehyde 3-phosphate and glycerone phosphate from D-glucose
Step 2 of 4: Glucose-6-phosphate isomerase, gene pgi (CLH_0389), UniProt B2UZ17, EC 5.3.1.9
  alpha-D-glucose 6-phosphate = beta-D-fructose 6-phosphate [RHEA:11816]
  Location: Cytoplasm
  Function: Catalyzes the reversible isomerization of glucose-6-phosphate to fructose-6-phosphate.
  Evidence for the pathway: by sequence model
Step 3 of 4: ATP-dependent 6-phosphofructokinase, gene pfkA (CLH_3087), UniProt B2UZX8, EC 2.7.1.11
  beta-D-fructose 6-phosphate + ATP = beta-D-fructose 1,6-bisphosphate + ADP + H(+) [RHEA:16109]
  Cofactors: Mg(2+)
  Regulation: Allosterically activated by ADP and other diphosphonucleosides, and allosterically inhibited by phosphoenolpyruvate.
  Location: Cytoplasm
  Function: Catalyzes the phosphorylation of D-fructose 6-phosphate to fructose 1,6-bisphosphate by ATP, the first committing step of glycolysis.
  Evidence for the pathway: by sequence model

Sub-pathway: D-glyceraldehyde 3-phosphate from glycerone phosphate
Step 1 of 1: Triosephosphate isomerase, gene tpiA (CLH_2812), UniProt B2UY22, EC 5.3.1.1
  D-glyceraldehyde 3-phosphate = dihydroxyacetone phosphate [RHEA:18585]
  Location: Cytoplasm
  Evidence for the pathway: by sequence model

Sub-pathway: pyruvate from D-glyceraldehyde 3-phosphate
Step 2 of 5: Phosphoglycerate kinase, gene pgk (CLH_2813), UniProt B2UY23, EC 2.7.2.3
  (2R)-3-phosphoglycerate + ATP = (2R)-3-phospho-glyceroyl phosphate + ADP [RHEA:14801]
  Location: Cytoplasm
  Evidence for the pathway: by sequence model
Step 4 of 5: Enolase, gene eno (CLH_2806), UniProt B2UY16, EC 4.2.1.11
  (2R)-2-phosphoglycerate = phosphoenolpyruvate + H2O [RHEA:10164]
  Cofactors: Mg(2+)
  Location: Cytoplasm. Secreted. Cell surface
  Function: Catalyzes the reversible conversion of 2-phosphoglycerate (2-PG) into phosphoenolpyruvate (PEP). It is essential for the degradation of carbohydrates via glycolysis.
  Evidence for the pathway: by sequence model

Pathway: glycolysis (carbohydrate degradation) in Clostridium botulinum (strain Alaska E43 / Type E3).
